Caption: A generic model of fluid flow mechanotransduction modulation of vascular SMC gene expression and function. Vascular SMCs sense flow stimulation via cell membrane-related receptors, ion channels, glycocalyx, integrins, as well as primary cilia, activating NO, Ca2+, kinases, and MAPKs signaling messengers to shear-sensitive genes. Fluid flow mechanotransduction regulates SMC responses including synthesis, secretion, proliferation, apoptosis, differentiation, and migration. Fluid flow can stimulate SMC contraction via glycocalyx-mediated Rho-MLCP pathway activation. The glycocalyx-mediated mechanotransduction may interact with other mechanosensitive structures such as membrane receptors, ion channels, and integrins. Together, fluid flow mechanotransduction regulates vascular function and disease.
Paper: Fluid Flow Mechanotransduction in Vascular Smooth Muscle Cells and Fibroblasts. Zhong-Dong Shi, et al. Ann Biomed Eng. ;39(6):1608-1619. PMC3184546, FIGURE 4
Pathway figure: Generic model of fluid flow mechanotransduction modulation of vascular SMC gene expression and function
